An enzyme

[Reaction]
2-dehydro-3,6-dideoxy-6-sulfo-D-gluconate = (2S)-3-sulfolactaldehyde + pyruvate

[Reactions in KEGG]
2-Dehydro-3,6-dideoxy-6-sulfo-D-gluconate <=> (2S)-3-Sulfolactaldehyde + Pyruvate (R11213)

[Substrates]
2-dehydro-3,6-dideoxy-6-sulfo-D-gluconate

[Products]
(2S)-3-sulfolactaldehyde; pyruvate

[Pathways]
Sulfoquinovose metabolism (ec00566)
Metabolic pathways (ec01100)

Name of this enzyme: 2-dehydro-3,6-dideoxy-6-sulfogluconate aldolase
EC 4.1.2.58
Class: Lyases > Carbon-carbon lyases > Aldehyde-lyases
Systematic name: 2-dehydro-3,6-dideoxy-6-sulfo-D-gluconate (2S)-3-sulfolactaldehyde-lyase (pyruvate-forming)
Also called: KDSG aldolase

[Comment]
The enzyme, characterized from the bacterium Pseudomonas putida SQ1, participates in a sulfoquinovose degradation pathway.

[Orthologs]
2-dehydro-3,6-dideoxy-6-sulfogluconate aldolase (K28634)

[History]
EC 4.1.2.58 created 2016

[References]
Felux AK et al. Entner-Doudoroff pathway for sulfoquinovose degradation in Pseudomonas putida SQ1. Proc Natl Acad Sci U S A 112:E4298-305 (2015) PMID:26195800
